# 1-O-(2-Amino-2-deoxy-alpha-D-glucopyranosyl)-1D-myo-inositol
KEGG compound C19702

Properties:
  Formula: C12H23NO10
  Exact mass: 341.1322
  Mol weight: 341.31

Reactions:
  1-O-(2-Amino-2-deoxy-alpha-D-glucopyranosyl)-1D-myo-inositol + L-Cysteine + ATP <=> 1-O-[2-(L-Cysteinamido)-2-deoxy-alpha-D-glucopyranosyl]-1D-myo-inositol + AMP + Diphosphate (R09591, EC 6.3.1.13)
  1-O-(2-Acetamido-2-deoxy-alpha-D-glucopyranosyl)-1D-myo-inositol + H2O <=> 1-O-(2-Amino-2-deoxy-alpha-D-glucopyranosyl)-1D-myo-inositol + Acetate (R09651, EC 3.5.1.103)
  Mycothiol S-conjugate + H2O <=> S-Substituted N-acetyl-L-cysteine + 1-O-(2-Amino-2-deoxy-alpha-D-glucopyranosyl)-1D-myo-inositol (R10617, EC 3.5.1.115)

Cross-references:
  PubChem: 135626170
  ChEBI: 223492
